Organism: Homo sapiens
Source: DisGeNet, disease

Members (12):
- AKT1, ALAD, BAP1, CST3, CSTB, CTSL, HES1, MLLT10, NF2, PGR, PTEN, SMO

Category: Benign Meningioma